MNXR162591: reaction in the MetaNetX namespace

Reaction: 1000 RNA c (MNXM1094100) + 3091 diphosphate (MNXM11) + 1250 ADP (MNXM40333) + 1250 phosphate (MNXM9) = 689 UTP (MNXM1101474) + 920 GTP (MNXM1103553) + 686 CTP (MNXM1103718) + 2045 ATP (MNXM3)
Not balanced or not checked.
Compounds:
- RNA c (MNXM1094100; biggM:rna)
- diphosphate (MNXM11; chebi:33019), HO7P2, charge -3, SMILES [H]OP(=O)([O-])OP(=O)([O-])[O-]
- ADP (MNXM40333; chebi:456216), C10H12N5O10P2, charge -3, SMILES NC1=NC=NC2=C1N=CN2[C@@H]1O[C@H](COP(=O)([O-])OP(=O)([O-])[O-])[C@@H](O)[C@H]1O
- phosphate (MNXM9; chebi:43474), HO4P, charge -2, SMILES [H]OP(=O)([O-])[O-]
- UTP (MNXM1101474; chebi:46398), C9H11N2O15P3, charge -4, SMILES O=C1C=CN([C@@H]2O[C@H](COP(=O)([O-])OP(=O)([O-])OP(=O)([O-])[O-])[C@@H](O)[C@H]2O)C(=O)N1
- GTP (MNXM1103553; chebi:37565), C10H12N5O14P3, charge -4, SMILES NC1=NC2=C(N=CN2[C@@H]2O[C@H](COP(=O)([O-])OP(=O)([O-])OP(=O)([O-])[O-])[C@@H](O)[C@H]2O)C(=O)N1
- CTP (MNXM1103718; chebi:37563), C9H12N3O14P3, charge -4, SMILES NC1=NC(=O)N([C@@H]2O[C@H](COP(=O)([O-])OP(=O)([O-])OP(=O)([O-])[O-])[C@@H](O)[C@H]2O)C=C1
- ATP (MNXM3; chebi:30616), C10H12N5O13P3, charge -4, SMILES NC1=NC=NC2=C1N=CN2[C@@H]1O[C@H](COP(=O)([O-])OP(=O)([O-])OP(=O)([O-])[O-])[C@@H](O)[C@H]1O

The same reaction in each source database:
- BiGG RNA: 1.25 ADP C10H12N5O10P2 + 1.25 Phosphate + 3.091 Diphosphate + RNA c = 2.045 ATP C10H12N5O13P3 + 0.686 CTP C9H12N3O14P3 + 0.92 GTP C10H12N5O14P3 + 0.689 UTP C9H11N2O15P3
